Gliclazide
Mus musculus, Comparative Toxicogenomics Database, MeSH D005907

Interactions in context:
- Gliclazide inhibits the reaction [Hydrogen Peroxide results in increased expression of CDKN1A mRNA] (PMID 12646174)
- Gliclazide inhibits the reaction [Hydrogen Peroxide results in increased expression of HMOX1 mRNA] (PMID 12646174)
- Gliclazide inhibits the reaction [Hydrogen Peroxide results in increased expression of TNFAIP3 mRNA] (PMID 12646174)

Effects on cell and tissue processes:
- Gliclazide inhibits the reaction [Hydrogen Peroxide results in increased apoptotic process], in Cell Line, Insulin-Secreting Cells (PMID 12646174)
- Gliclazide inhibits the reaction [Hydrogen Peroxide results in increased response to oxidative stress], in Cell Line, Insulin-Secreting Cells (PMID 12646174)
